Pigmented paravenous chorioretinal atrophy
KEGG disease H01088
Category: Nervous system disease

Pigmented paravenous chorioretinal atrophy (PPCRA) is a rare retinal disorder characterized by the presence of bilaterally symmetrical chorioretinal atrophy, with accumulation of bone corpuscle pigmentation along the distribution of the retinal veins. PPCRA is bilaterally symmetric, although unilateral cases have been reported. Most cases are sporadic and may represent an acquired response pattern to an infectious or inflammatory disease. There may be an autosomal dominant modes of inheritance caused by a mutation in the CRB1 gene or an X-linked inheritance mode.

Genes
- CRB1 (crumbs cell polarity complex component 1)

Pathways
- Hippo signaling pathway (hsa04390)

Classification
- Human diseases in ICD-11 classification > 09 Diseases of the visual system > Disorders of the eyeball posterior segment > Disorders of the retina > 9B7Y  Other specified disorders of the retina

Cross-references
- ICD-11: 9B7Y
- MeSH: C566801
- OMIM: 172870

References
- Hernandez-Da Mota SE and Chacon-Lara A. Bilateral pigmented paravenous chorioretinal atrophy: a case report. Case Report Ophthalmol 2:228-31 (2011) doi:10.1159/000330552
- McKay GJ et al. Pigmented paravenous chorioretinal atrophy is associated with a mutation within the crumbs homolog 1 (CRB1) gene. Invest Ophthalmol Vis Sci 46:322-8 (2005) doi:10.1167/iovs.04-0734
- Murray AT and Kirkby GR. Pigmented paravenous retinochoroidal atrophy: a literature review supported by a unique case and insight. Eye (Lond) 14 Pt 5:711-6 (2000) doi:10.1038/eye.2000.189
